Operon: yobA-yebZY
Species: Escherichia coli K-12 MG1655
Database: RegulonDB 14.5
Location: 1923365-1924969, reverse strand
Promoter sequences: the transcription start is the capital letter

Genes in order:
1. yobA (b1841): copper-binding protein
2. yebZ (b1840): copper transporter YebZ
3. yebY (b1839): DUF2511 domain-containing protein YebY

Transcription units:
- yobA, yebZ, yebY; repressed by FnrS. Weak evidence.
- yobA, yebZ; activated by Nac; repressed by Nac. Weak evidence, PMID 36685725.
